Phosphatidylethanolamine biosynthesis in Alkaliphilus oremlandii (strain OhILAs) (Clostridium oremlandii (strain OhILAs))

Class: Phospholipid metabolism

Sub-pathway: phosphatidylethanolamine from CDP-diacylglycerol
Step 2 of 2: Phosphatidylserine decarboxylase proenzyme, gene psd (Clos_2332), UniProt A8MJ83, EC 4.1.1.65
  a 1,2-diacyl-sn-glycero-3-phospho-L-serine + H(+) = a 1,2-diacyl-sn-glycero-3-phosphoethanolamine + CO2 [RHEA:20828]
  Cofactors: pyruvate
  Location: Cell membrane; Peripheral membrane protein
  Evidence for the pathway: by sequence model
